# ANKK1
Organism: Homo sapiens
Identifier: Q8NFD2
Protein name: Ankyrin repeat and protein kinase domain-containing protein 1

Regulation collected from pathway and interaction resources:
- AR (Androgen receptor) regulates transcription of ANKK1 [HTRIdb; PMID 20610535]
- Binding partners, no direction known: HIF1AN [HINT, HuRI, IntAct; PMID 32707033, 33961781, 32296183]; YEATS4 [HINT, HuRI, IntAct; PMID 32707033, 32296183]

Intercellular roles and location: intracellular, receptor